Complex: IL6ST-LIF-LIFR complex
Species: Homo sapiens
Database: CORUM
Description: The leukemia inhibitory factor (LIF) binds first to LIFR with low affinity and then recruits gp130 (IL6ST) to form a high affinity functional receptor complex, leading to activation of LIF-signaling (PMID: 16452727).
Synonyms: LIFR-LIF-gp130 complex
Functions: cytokine-mediated signaling pathway; leukemia inhibitory factor signaling pathway
Drugs: Sarilumab, satralizumab and tocilizumab are monoclonal antibodies that specifically target IL6R to inhibit IL-6 signaling (PMID: 16102523, 28579757; 33781948). Binding to IL6ST in the IL-11 receptor has not been described. Oprelvekin binds to IL6ST when IL6ST is part of the IL11 receptor IL-11RA-IL6ST to activate IL11 signaling. However, an effect of oprelvekin on LIF signaling has not been described. Two agents, the humanized anti-LIF antibody, (MSC-1) and the LIFR inhibitor (EC359) have been described to target LIF signaling (PMID: 39279155).
Cell line: COS cells
Purification: cross-linking study
Reference: PMID 8385113

Subunits (3):
- IL6ST (interleukin 6 cytokine family signal transducer): Interleukin-6 receptor subunit beta
- LIF (LIF interleukin 6 family cytokine): Leukemia inhibitory factor
- LIFR (LIF receptor subunit alpha): Leukemia inhibitory factor receptor
